Organism: Polaromonas sp. (strain JS666 / ATCC BAA-500)

Sub-pathway: protoheme from protoporphyrin-IX
Step 1 of 1: Ferrochelatase, gene hemH (Bpro_2013), UniProt Q12BZ9, EC 4.98.1.1
  heme b + 2 H(+) = protoporphyrin IX + Fe(2+) [RHEA:22584]
  Location: Cytoplasm
  Function: Catalyzes the ferrous insertion into protoporphyrin IX.
  Evidence for the pathway: by sequence model

Pathway: protoheme biosynthesis (porphyrin-containing compound metabolism) in Polaromonas sp. (strain JS666 / ATCC BAA-500).
